Organism: Homo sapiens

Regulation collected from pathway and interaction resources:
1. ATM (Serine-protein kinase ATM) acts on [this gene product] [SPIKE; PMID 17525332]
2. MYC (Myc proto-oncogene protein) activates [this gene product] [SPIKE; PMID 17093053]
3. Binding partners, no direction known: YWHAG [DOMINO, HINT, HPRD, SPIKE; PMID 15324660, 17353931, 17145710]

Intercellular roles and location: intracellular

Target: PRPF38B
Identifier: Q5VTL8
Protein name: Pre-mRNA-splicing factor 38B